CellML model, repository ModelEngineering/ExplorerSB: Mathematical model of the fission yeast cell cycle with checkpoint controls at the G1/S, G2/M and metaphase/anaphase transitions

Publication: PMID 9652094

This CellML version of the model runs in COR and PCEnv. Units have been checked and are consistent. In order to reproduce the figures in the published paper, initial concentrations for the variables need to be obtained from the author, as they are not listed in the paper.
During mitotic cell division, eukaryotic cells will replicate their DNA during the S-phase of the cell cycle, and then divide during the M-phase (see below). S and M phases are temporally separated by gaps, G1 and G2 phases. These discrete phases of the cell cycle are carefully regulated by specific proteins, and in most eukaryotic cells, cell cycle events are coordinated at three checkpoints: In G1 phase, cells analyse both their external environment and their intracellular state before committing to a new cycle of DNA synthesis and division. In the G2 phase, the cell checks that DNA synthesis and repair are complete, and that the cell has reached a critical size before mitosis is initiated. Thirdly, at metaphase, the cell ensures that all chromosomes are correctly aligned on the central plate before they are separated to opposite poles of the spindle.
In G1 phase, cells analyse both their external environment and their intracellular state before committing to a new cycle of DNA synthesis and division.
In the G2 phase, the cell checks that DNA synthesis and repair are complete, and that the cell has reached a critical size before mitosis is initiated.
Thirdly, at metaphase, the cell ensures that all chromosomes are correctly aligned on the central plate before they are separated to opposite poles of the spindle.
Over the past few years advances in molecular genetics have lead to the elucidation of many of the molecular details of these control mechanisms. But although cyclin-dependent protein kinases (CDKs) are known to trigger the major events of the cell cycle, the precise mechanisms of the checkpoint controls are still uncertain.
Concurrent with advances in experimental techniques and the generation of molecular data, mathematical models of increasing complexity have evolved. In the study described here, Novak et al. develop a mathematical model of the fission yeast cell cycle with checkpoint controls at the G1/S, G2/M and metaphase/anaphase transitions (see below). Much is known about the physiology, genetics and molecular biology of the fission yeast (Schizosaccharomyces pombe). By varying the parameter values of their model, the authors were able to represent both wild-type and wee1- mutant cells. They found that their model was consistent with the observed phenotypes of many different mutant fission yeast strains, and it also was able to predict interesting phenotypes for some multiple-mutant strains that have not yet been constructed and analysed.
The model has been described here in CellML (the raw CellML description of the Novak et al. 1998 model can be downloaded in various formats as described in ).
The complete original paper reference is cited below:
Mathematical model of the fission yeast cell cycle with checkpoint controls at the G1/S, G2/M and metaphase/anaphase transitions, Bela Novak, Attila Csikasz-Nagy, Bela Gyorffy, Kathy Chen, and John J. Tyson, 1998, Biophysical Chemistry , 72, 185-200. (A PDF version of the article is available to subscribers on the Biophysical Chemistry website.) PubMed ID: 9652094

Component Cdc13_Cdc2
  values: Cdc13_Cdc2 = 1, k1 = 0.03 first order rate constant
  d(Cdc13_Cdc2)/dtime = k1 * mass + kcdc25 * Cdc13_P_Cdc2 + Rum1_Cdc13_Cdc2 * (kir + k4) - (kwee * Cdc13_Cdc2 + ki * Cdc13_Cdc2 * Rum1 + k2 * Cdc13_Cdc2)
Component Cdc13_P_Cdc2
  values: Cdc13_P_Cdc2 = 0
  d(Cdc13_P_Cdc2)/dtime = kwee * Cdc13_Cdc2 - (kcdc25 * Cdc13_P_Cdc2 + k2 * Cdc13_P_Cdc2)
Component Rum1_Cdc13_Cdc2
  values: Rum1_Cdc13_Cdc2 = 0
  d(Rum1_Cdc13_Cdc2)/dtime = ki * Rum1 * Cdc13_Cdc2 - Rum1_Cdc13_Cdc2 * (k4 + k2c + kir)
Component Rum1
  values: Rum1 = 0, k3 = 0.15 first order rate constant
  d(Rum1)/dtime = k3 + Rum1_Cdc13_Cdc2 * (kir + k2c) - (k4 * Rum1 + ki * Cdc13_Cdc2 * Rum1)
Component Cdc25P
  values: Cdc25P = 0, k25 = 0.5 first order rate constant, k25r_ = 0.2 first order rate constant, J25 = 0.2, J25r = 0.2
  d(Cdc25P)/dtime = k25 * MPF * (1 - Cdc25P) / (J25 + 1 - Cdc25P) - k25r * Cdc25P / (J25r + Cdc25P)
  k25r = k25r_ + ks
Component Wee1
  values: Wee1 = 0, kw = 0.5 first order rate constant, kwr_ = 0.2 first order rate constant, Jw = 0.2, Jwr = 0.2
  d(Wee1)/dtime = kwr * (1 - Wee1) / (Jwr + 1 - Wee1) - kw * MPF * Wee1 / (Jw + Wee1)
  kwr = kwr_ + ks
Component Mik1
  values: Mik1 = 0, km = 0.1 first order rate constant, kmr_ = 0 first order rate constant, Jm = 0.2, Jmr = 0.2
  d(Mik1)/dtime = kmr * (1 - Mik1) / (Jmr + 1 - Mik1) - km * Mik1 / (Jm + Mik1)
  kmr = kmr_ + ks
Component AAE_total
  values: AAE_total = 2, kas = 0.25 first order rate constant
  d(AAE_total)/dtime = kas * MPF - kad * AAE_total
Component AAE
  values: AAE = 2, kaa = 0.001 first order rate constant, kaa_ = 1 first order rate constant, kai_ = 0.25 first order rate constant, kx = 0 first order rate constant, Jaa = 0.1, Jai = 0.1
  d(AAE)/dtime = (kaa + kaa_ * MPF) * (AAE_total - AAE) / (Jaa + AAE_total - AAE) - (kai * AAE / (Jai + AAE) + kad * AAE)
  kai = kai_ + kx
Component APC
  values: APC = 0, kapr = 0.04 first order rate constant, kapr_ = 3 first order rate constant, kap = 4 first order rate constant, Japr = 0.01, Jap = 0.01
  d(APC)/dtime = (kapr + kapr_ * AAE) * (1 - APC) / (Japr + 1 - APC) - kap * (Puc1 * mass + MPF) * APC / (Jap + APC)
Component mass
  values: mass = 1, mu = 0.005776 first order rate constant
  d(mass)/dtime = mu * mass
Component k2
  values: V2 = 0.03 first order rate constant, V2_ = 1 first order rate constant
  k2 = V2 * (1 - APC) + V2_ * APC
Component k2c
  values: V2c = 0.03 first order rate constant, V2c_ = 0.16 first order rate constant
  k2c = V2c * (1 - APC) + V2c_ * APC
Component k4
  values: k4_ = 0.15 first order rate constant, k4__ = 20 first order rate constant
  k4 = k4_ + k4__ * (Puc1 * mass + MPF)
Component kcdc25
  values: V25 = 0.01 first order rate constant, V25_ = 0.4 first order rate constant
  kcdc25 = V25 * (1 - Cdc25P) + V25_ * Cdc25P
Component kwee
  values: Vwee = 0.01 first order rate constant, Vwee_ = 0.93 first order rate constant, Vmik = 0.002 first order rate constant, Vmik_ = 0.2 first order rate constant
  kwee = Vwee * ((1 - Wee1) * 1 + Vwee_ * Wee1 + Vmik * (1 - Mik1)) * 1 + Vmik_ * Mik1
Component MPF
  values: alpha = 0.1
  MPF = Cdc13_Cdc2 + alpha * Cdc13_P_Cdc2
Component parameters
  values: ki = 200 first order rate constant, kir = 1 first order rate constant, kad = 0.1 first order rate constant, Puc1 = 0.013
  ks = {0.5 if APC <= 0.2; otherwise 0}